AhR activation in the thyroid leading to Subsequent Adverse Neurodevelopmental Outcomes in Mammals
Adverse outcome pathway 459, AOP-Wiki. Short name: AhR activation in the thyroid leading to Adverse Neurodevelopmental Outcomes in Mammals

Abstract:
Polychlorinated biphenyls (PCBs) and dioxins are environmental contaminatants whose prenatal exposure in humans and exposure in breast milk is correlated to a specific set of mental impairments (Boucher et al. 2009, Boersma and Lanting 2000, Koopman-Esseboom et al. 1996). What the main mechanism(s) of causing these delays for the various PCBs and dioxins is unclear, but studies in rodents regarding 2,3,7,8 tetrachlorodibenzo-p-dioxin (TCDD) and "dioxin-like" PCBs like PCB-126 that it could be caused by lowering maternal and subsequently foetal thyroxine (T4) levels in the brain.
This AOP summarises the findings that chemicals that are AhR receptor agonists can reduce T4 levels in the plasma in rodents and possibly humans and lead to brain changes in neonates, via the increasing of reactive oxygen species (ROS) in the thyroid reducing the secretion rate of T4 in the thyroid. The problem is that AhR agonists TCDD and dioxin-like PCBs (PCB-126, PCB-169) have multiple effects on several organs as AhR receptor is present in these organs, and especially in the liver whose effect on the liver has been relatively well-characterised (summarised in AOP 458: AhR activation in the liver leading to Subsequent Adverse Neurodevelopmental Outcomes in Mammals).
This AOP was created in order to collate and summarise information around the reduction of T4 levels in the plasma by endocrine disruptors interfering with thyroid hormone secretion via the activation of CYPs. A short summary:
- Chemical activates AhR
- UGT activity in the thyroid increases
- CYP activity in the thyroid increases, generating more reactive oxygen species (ROS)
- ROS affects pathways that reduce secretion of T4 by the thyroid
- Reduction of plasma T4
- Adverse outcomes

Events in order:
1. Molecular initiating event: Activation, AhR [molecular level]
2. Key event: Induction, CYP1A2/CYP1A5 [molecular level]
3. Key event: Increase, Oxidative Stress [molecular level]
4. Key event: Thyroid hormone synthesis, Decreased [cellular level]
5. Key event: Thyroxine (T4) in serum, Decreased [tissue level]
6. Key event: Thyroxine (T4) in neuronal tissue, Decreased [organ level]
7. Key event: Hippocampal gene expression, Altered [tissue level]
8. Key event: Hippocampal Physiology, Altered [tissue level]
9. Adverse outcome: Cognitive function, decreased [individual level]

Causal links:
- Activation, AhR leads to Induction, CYP1A2/CYP1A5 (adjacent, evidence high, quantitative understanding moderate)
- Induction, CYP1A2/CYP1A5 leads to Increase, Oxidative Stress (adjacent, evidence moderate, quantitative understanding low)
- Increase, Oxidative Stress leads to Thyroid hormone synthesis, Decreased (adjacent, evidence moderate, quantitative understanding low)
- Thyroid hormone synthesis, Decreased leads to Thyroxine (T4) in serum, Decreased (adjacent, evidence high, quantitative understanding high)
- Thyroxine (T4) in serum, Decreased leads to Thyroxine (T4) in neuronal tissue, Decreased (adjacent, evidence high, quantitative understanding moderate)
- Thyroxine (T4) in neuronal tissue, Decreased leads to Hippocampal gene expression, Altered (adjacent, evidence moderate, quantitative understanding moderate)
- Hippocampal gene expression, Altered leads to Hippocampal Physiology, Altered (adjacent, evidence moderate, quantitative understanding moderate)
- Hippocampal Physiology, Altered leads to Cognitive function, decreased (adjacent, evidence moderate, quantitative understanding moderate)

Prototypical stressors: 2,3,7,8-tetrachlorodibenzo-p-dioxin (TCDD); PCB 126; Polychlorinated biphenyl

Taxa (evidence): mouse (moderate), rat (moderate), human (low)
Life stages: Foetal (high), Birth to < 1 month (high)
Sex: Mixed (moderate)

Background:
This AOP was developed as part of the ScreenED project, which has received funding from the European Union’s Horizon 2020 research and innovation programme under grant agreement No 825745

Development strategy:
This AOP summarises the effect of AhR activation leading to thyroid dysfunction, whilst also summarising evidence of hippocampal and mental effects on rodents of TCDD and various PCBs, although the effects on the AhR receptor on the liver metabolism of T4 is probably more dominant. Relevant publications were found by searching through PubMed for terms such as "AhR" "thyroxine" "TCDD" "T4", "CYP", "ROS", "reactive oxygen species", "oxidative stress".

Evidence for chemical initiation (Activation, AhR):
The AHR can be activated by several structurally diverse chemicals, but binds preferentially to planar halogenated aromatic hydrocarbons and polycyclic aromatic hydrocarbons. Dioxin-like compounds (DLCs), which include polychlorinated dibenzo-p-dioxins (PCDDs), polychlorinated dibenzofurans (PCDFs) and certain polychlorinated biphenyls (PCBs), are among the most potent AHR ligands[38]. Only a subset of PCDD, PCDF and PCB congeners has been shown to bind to the AHR and cause toxic effects to those elicited by TCDD. Until recently, TCDD was considered to be the most potent DLC in birds[39]; however, recent reports indicate that 2,3,4,7,8-pentachlorodibenzofuran (PeCDF) is more potent than TCDD in some species of birds.[40][13][41][21][42][43] When screened for their ability to induce aryl hydrocarbon hydroxylase (AHH) activity, dioxins with chlorine atoms at a minimum of three out of the four lateral ring positions, and with at least one non-chlorinated ring position are the most active[44]. Of the dioxin-like PCBs, non-ortho congeners are the most toxicologically active, while mono-ortho PCBs are generally less potent[45][9]. Chlorine substitution at ortho positions increases the energetic costs of assuming the coplanar conformation required for binding to the AHR [45]. Thus, a smaller proportion of mono-ortho PCB molecules are able to bind to the AHR and elicit toxic effects, resulting in reduced potency of these congeners. Other PCB congeners, such as di-ortho substituted PCBs, are very weak AHR agonists and do not likely contribute to dioxin-like effects [9].
- Contrary to studies of birds and mammals, even the most potent mono-ortho PCBs bind to AhRs of fishes with very low affinity, if at all (Abnet et al 1999; Doering et al 2014; 2015; Eisner et al 2016; Van den Berg et al 1998).
The role of the AHR in mediating the toxic effects of planar hydrophobic contaminants has been well studied, however the endogenous role of the AHR is less clear [1]. Some endogenous and natural substances, including prostaglandin PGG2 and the tryptophan derivatives indole-3-carbinol, 6-formylindolo[3,2-b]carbazole (FICZ) and kynurenic acid can bind to and activate the AHR. [6][46][47][48][49] The AHR is thought to have important endogenous roles in reproduction, liver and heart development, cardiovascular function, immune function and cell cycle regulation [50][38][51][52][53][54][46][55][56][57] and activation of the AHR by DLCs may therefore adversely affect these processes.

Regulatory relevance (Cognitive function, decreased):
A prime example of impairments in cognitive function as the adverse outcome for regulatory action is developmental lead exposure and IQ function in children (Bellinger, 2012). In addition, testing for the impact of chemical exposures on cognitive function, often including spatially-mediated behaviors, is an integral part of both EPA and OECD developmental neurotoxicity guidelines (USEPA, 1998; OECD, 2007).

Domain of applicability:
Domain of Applicability
- Chemicals: This AOP applies to a wide range of chemicals structures that activate AhR either in vivo or in vitro, but one needs to understand that not all AhR agonists do not produce toxic effects
- Sex: This AOP applies to males and females. Disruption of thyroid hormone regulation during foetal and early postnatal development, but the subsequent adverse impacts on nervous system development may differ and be more severe in males than females (Seo et al. 1999, Rice 1999).
- Life stages: The relevant life stages for this AOP are fetal and early postnatal ages during critical windows of nervous system development where thyroid hormones guide normal development of the brain. There are clear windows of developmental susceptibility and different brain regions show distinct ontogenetic profiles for TH requirements. Distinct phenotypes have been described in both humans and animal models for different periods of TH insufficiency. The influence of maternal thyroid status prior to onset of fetal thyroid function is an important consideration. This AOP does not apply to adult life states.
- Taxonomic: Based on the majority of the available evidence the taxonomic applicability domains of this AOP is mammals. Most evidence for this AOP has been gathered primarily from laboratory rodents and humans.

Essentiality of the key events:
Key Events | Direct evidence | Indirect evidence | No or contradictory evidence
MIE 18 AhR activation | TCDD and various PCBs can be confirmed to be agonists of AhR from both the EROD (Petrulis et al. 1999) and CALUX assay (Murk et al. 1996) to estimate exposure and activation of the AhR-ARNT pathways. | |
KE 850 Induction, CYP1A2/CYP1A5 | TCDD – upregulation of CYP1A1 and CYP1A2 in mouse pups heterozygous for AhR +/- gene but far less upregulation of CYPs for pups homozygous for the AhR -/- gene whose mothers were administered 10 ug/kg TCDD on gestation day 12.5 (Nishimura et al. 2005) A marked induction of CYP1A1 mRNA in pups of Holtzmann rat mothers (a TCDD sensitive strain) administered TCDD on gestational day 15 and perinatal exposure to TCDD was found (Nishimura et al. 2003) TCDD – Generally accepted that TCDD and structural analogues induce CYP1A1 and CYP1A2 in animals and humans (Poland and Knutson 1982, Goldstein and Safe 1989, Silbergeld and Gasiewicz 1989 – refs in Tritscher et al. 1992) SD rats were administered TCDD and CYP1A1 and CYP1A2 were induced in liver microsomes in a dose dependent manner (Tritscher et al. 1992) Male F344/NCr rats given a single dose of TCDD or five days of various PCBs increased RNA expression of CYP1A1 and EROD assay activity in liver microsomes (Dragnev et al. 1995) The Cyp1A1 gene was upregulated in Hepa1c1c7 cells and mouse C57BL/6 mouse liver samples on exposure to TCDD and PCB-126 (Nault et al. 2013) Porcine thyrocytes exposed to TCDD and PCB-126 have increased expression of CYP1A1 (Pocar et al. 2006) | |
KE 1392 Oxidative Stress | ROS production is tightly linked to the catalytic circle of CYP enzymes, more precisely to a phenomenon called “uncoupling”. Briefly, in the presence of NADPH, CYP monooxygenases reduce molecular oxygen to introduce one oxygen equivalent into the substrate and the second one into water. By analysing the stoichiometry of this reaction, it became evident that most CYP enzymes expend more oxygen than needed to monooxygenate the substrates - in fact the small amounts of H2O2 are frequently formed as a by-product of this catalysis (Vogel et al. 2020) TCDD-induced CYPs are a major source of ROS in hepatocytes, as measured in the H2DCFDA assay and the presence of increased 8-oxo-dG (Knerr et al. 2006) Overexpression of CYP1A1 and CYP1A2 in human lymphoblast derived microsomesstimulated production of ROS such as superoxide radicals (Puntanulo and Cedarbaum 1998) TCDD - intraperitoneal treatment of 5ug/kg TCDD in female C57BL/6J mice for three consecutive days produced increased hepatic glutathione levels 2-fold within one week and last for 8 weeks, with urinary levels of hydroxydeoxyguanosine - a product of DNA base oxidation and repair - remain elevated 20-fold for 8 weeks after treatment. (Shertzer et al. 1998) TCDD - when applied to the hepatoma cell line Hepa1c1c7 results in an elevation in the excretion rate of 8-oxoguanine, a biomarker of oxidative DNA damage. (Park et al. 1996) | | TCDD did not increase ROS in HepG2 cells in the H2DCFDA assay or increase 8-oxo-dG (Knerr et al. 2006)
KE 277 Thyroid hormone synthesis, Decreased | In chicken ex vivo thyroids, there was a reduction of T3 and T4 secretion after 24h exposure to TCDD or PCB 126. TCDD and PCB 126 significantly increased mRNA expression of TPO and TG genes, but only PCB 126 reduced NIS genes (Katarzyńska et al. 2015) Chicken thyroid explants were incubated in medium supplemented with TSH (250 mU/ml), PCB118, PCB153, 4-OH-PCB107, and 3-OH-PCB153 (0.5 × 10-8 M), and TSH together with each PCB and OH-PCB. Except for 4-OH-PCB107, all applied PCBs and OH-PCBs inhibited basal and TSH-stimulated T4 secretion. Moreover, they increased basal and reduced TSH-stimulated T3 secretion. (Kowalik and Sechman 2022) Porcine thyrocytes exposed to TCDD and PCB-126 induced a significant downregulation in the expression of NIS and cathepsin B, enzymes involved in the uptake of iodine and release of T4 from thyroglobulin hence T4 secretion (Pocar et al. 2006) | | Hydrogen peroxide is necessary for thyroperoxidase to work, and is most probably generated by DUOX1 and DUOX2. Patients with mutations on DUOX2 gene experience congenital hypothyroidism (Moreno et al. 2002)
KE 281 Thyroxine (T4) in serum, Decreased | There are no other primary sources of T4 in the body so a lack of secretion of T4 by the thyroid would lead to a lack of T4 in the serum. Both PCB-126 and TCDD reduce serum T4 levels in chronic studies in rats (Kohn et al. 1996, NTP 2006), although the dominant effect is likely to be increase in T4 metabolism in the liver rather than secretion by the thyroid (AOP 458) | |
KE 280 Thyroxine (T4) in neuronal tissue, Decreased | Several studies have demonstrated that foetal brain TH levels, previously decreased by maternal exposure to TH synthesis inhibitors or thyroidectomy, recovered following maternal supply of T4 (e.g. Calvo et al. 1990). However, there are no studies with direct infusion of T4 or T3 directly into brain. | The upregulation of deiodinase has been shown to compensate for some loss of neuronal T3 (Escobar-Morreale et al. 1995; Escobar-Morreale et al. 1997). Indirect evidence shows that T4 replacement that brings circulating T4 concentration back to physiological levels normal, leads to recovery of brain TH and prevents downstream effects including alterations in cell morphology, differentiation and function. | PCB-118: lower-TEQ congener (PCB-118) acted via the TH pathway in the rat foetus while the higher-TEQ congener (PCB-126) did not and acted mainly via reducing maternal thyroid hormone levels (Fritsche et al. 2005, Gauger et al. 2004.)
KE 756 Hippocampal gene expression, Altered | Hippocampal Gene Expression, Altered: It is well established specific genomic pathways underlie the progression of a number of neurodevelopmental processes in the hippocampus. There is some evidence from ex vivo studies that administration of growth factors will reverse the hippocampal dysplasia seen in Jacob/Nsfm knockout mice (Spilker et al., 2016). Less is known about the impact of hormone replacement on TH-responsive gene expression and the qualitative and quantitative relationships between altered TH-dependent gene expression in this brain region and altered hippocampal cytoarchitectural anatomy. | |
KE 758 Hippocampal Physiology, Altered | Hippocampal anatomy, altered: It is well accepted that normal hippocampal anatomy is critical for hippocampal physiological function, and that alterations in anatomy lead to altered neuronal activity in the hippocampus (Lee et al., 2015; Grant et al., 1992; Spilker et al., 2016). Hippocampal physiology, altered: It is a well-accepted assertion that hippocampal synaptic integrity and neuronal plasticity are essential for spatial information processing in animals and spatial and episodic memory in humans. However, other brain regions also can influence these complex behaviors. Limited data from studies in BDNF knockout animals demonstrate that deficits in hippocampal synaptic transmission and plasticity, and downstream behaviors can be rescued with recombinant BDNF (Aarse et al., 2016; Andero et al., 2014). The relative size of the IIP-MF in females and males. The IIP-MF was smaller in TCDD exposed female AhR-/- mice with respect to their genotype control group. (Powers et al. 2005) | Pregnant Sprague-Dawley rats were given a consecutive daily dose of TCDD (200 or 800 ng/day/kg) or an equivalent volume of vehicle by gavage on gestational days 8-14 as the prenatal TCDD exposure model. When the male pups grew to adults, morphology and number of neurons in the hippocampus CA1 region was not affected, although the activity of astrocytes in the same region was significantly reduced (Zhang et al. 2018) |
AO 402 Cognitive Function, Decreased | TCDD exposed female AhR-/- mice performed worse on the spatial water maze task than non exposed mice (Powers et al. 2005) Pregnant Sprague-Dawley rats were given a consecutive daily dose of TCDD (200 or 800 ng/day/kg) or an equivalent volume of vehicle by gavage on gestational days 8-14 (GD 8-14). The results of the behavioural tests showed that gestational TCDD exposure induced premature motor activity and earlier eyes-opening, but lead to serious deficits of spatial memory and learning ability in the adult male offspring. (Zhang et al 2018) Monkeys exposed to TCDD perinatally exhibited retarded learning of the shape reversals (Shantz and Bowman 1994) | Pregnant Long-Evans rats were dosed by gavage with 2,3,7,8-tetrachlorodibenzo-p-dioxin (TCDD) or at a dose of 0, 200, or 800 ng/kg on gestational day 15, and the offspring was tested during adulthood. Paired-associate learning was found to be impaired in the TCDD-200 and group, but not in either group exposed to 800 ng/kg TCDD (Kakeyama et al. 2014) | Long-Evans dams dosed at h 0, 0.25, or 1.0 ug/kg/day PCB-126 Monday to Friday beginning 5 weeks before and continuing through gestation and lactation. On the spatial delayed alternation task, there was no convincing evidence for impairment as a result of PCB exposure on adult male pups, as assessed by overall accuracy of performance and measures of perseverative and other types of inappropriate responding (Rice 1999). Time-mated Sprague–Dawley rats were gavaged with eitherTCDD (0.1 mg/kg/day) or corn oil vehicle on gestation days 10–16. On day 80, both male and female TCDD-exposed grown-up pups showed a deficit in learning on the visual partial discrimination-reversal learning task, but TCDD-exposed male rats displayed a pronounced decrease in errors relative to control males in the Morris Water Maze task. There was no difference in the performance of TCDD exposed rats in the radial arm maze task. (Seo et al. 1999) Pregnant Sprague–Dawley rats (10 per dose) received either 0 or 0.1 mg/kg TCDD orally in corn oil from GD 10 to GD 16. One male and one female from each litter were tested beginning at 100 days of age. the results of the current study underscore the fact that (1) alterations in cognitive function observed following early TCDD exposure are very subtle and (2) under some conditions, learning is actually facilitated, rather than impaired, in TCDD-exposed animals. (Widholm et al. 2003) Monkeys exposed to TCDD perinatally showed a slight facilitation of learning on both delayed spatial alternation and spatial reversal learning tasks (Seegal and Schantz 1994)

Weight of evidence:
Biological plausibility
Biological plausibility refers to the structural or functional relationship between the key events based on our fundamental understanding of "normal biology".
In general, the biological plausibility and coherence linking AhR activation by PCBs and dioxins to decreases in circulating concentrations of THs is great; the biological plausibility of decreases in circulating concentrations of THs, to adverse impacts in the developing hippocampus and subsequent cognitive behaviours is solid (AOP 42), but the evidence via the reduction of thyroid hormone secretion by the thyroid is weak.
Concordance of dose-response relationships:
There are several studies that include correlative evidence between exposure to AhR agonists TCDD (Kohn et al. 1996, NTP 2006) and PCB-126 (NTP, 2006) to downstream KEs up until the reduction of T4 in the plasma (KE 281). Referring to the AOPs 42 and 54, there is ample evidence the reduction of plasma T4 correlates to neurological deficits. Again, the evidence that it’s from activation of AhR leading to the reduction of thyroid hormone secretion by the thyroid is weak.
Consistency:
Uncertainties, inconsistencies, and data gaps:
The effect of thyroid hormone secretion by the thyroid is not routinely measured in animals and humans (Tal et al 1999, Karazynska et al 2016) and especially in the case of the effect of thyroid disruptors. One could gauge this in vivo by measuring the balance of T4 in the plasma and other tissues.

Known modulating factors:
Modulating Factor (MF) | Influence or Outcome | KER(s) involved
| |

Quantitative considerations:
Currently, it is poor as T4 secretion of the thyroid in vivo is not routinely measured or calculated in regards to the impact by thyroid disruptors.

References:
Aarse J, Herlitze S, Manahan-Vaughan D. The requirement of BDNF for hippocampal synaptic plasticity is experience-dependent. Hippocampus. 2016;26(6):739-5
Andero R, Choi DC, Ressler KJ. (2014). BDNF-TrkB receptor regulation of distributed adult neural plasticity, memory formation, and psychiatric disorders. Prog Mol Biol Transl Sci.122:169-92
Calvo R, Obregón MJ, Ruiz de Oña C, Escobar del Rey F, Morreale de Escobar G. Congenital hypothyroidism, as studied in rats. Crucial role of maternal thyroxine but not of 3,5,3'-triiodothyronine in the protection of the fetal brain. J Clin Invest. 1990;86(3):889-99
Dragnev KH, Nims RW, Fox SD, Lindahl R, Lubet RA. Relative potencies of induction of hepatic drug-metabolizing enzyme genes by individual PCB congeners. Toxicol Appl Pharmacol. 1995;132(2):334-42
Escobar-Morreale HF, Obregón MJ, Escobar del Rey F, Morreale de Escobar G.Replacement therapy for hypothyroidism with thyroxine alone does not ensure euthyroidism in all tissues, as studied in thyroidectomized rats. J Clin Invest. 1995;96(6):2828-38.
Escobar-Morreale HF, Obregón MJ, Hernandez A, Escobar del Rey F, Morreale de Escobar G. (1997). Regulation of iodothyronine deiodinase activity as studied in thyroidectomized rats infused with thyroxine or triiodothyronine. Endocrinology. 138(6):2559-68
Fritsche E, Cline JE, Nguyen NH, Scanlan TS, Abel J. Polychlorinated biphenyls disturb differentiation of normal human neural progenitor cells: clue for involvement of thyroid hormone receptors. Environ Health Perspect. 2005;113(7):871-6
Gauger KJ, Kato Y, Haraguchi K, Lehmler HJ, Robertson LW, Bansal R, Zoeller RT. Polychlorinated biphenyls (PCBs) exert thyroid hormone-like effects in the fetal rat brain but do not bind to thyroid hormone receptors. Environ Health Perspect. 2004;112(5):516-23
Goldstein, J. A., and Safe. S. Mechanism of action and structure-activity relationship for the chlorinated dibenzo-p-dioxins and related compounds. In: R. D. Kimbrough and A. A. Jensen (eds.). Halogenated biphenyls, terphenyls, naphthalenes, dibenzodioxins and related products, pp. 239-293. Amsterdam: Elsevier Science Publishers B. V. (Biomedical Division). 1989
Grant SG, O'Dell TJ, Karl KA, Stein PL, Soriano P, Kandel ER. Impaired long-term potentiation, spatial learning, and hippocampal development in fyn mutant mice. Science. 1992;258(5090):1903-10
Kakeyama M, Endo T, Zhang Y, Miyazaki W, Tohyama C. Disruption of paired-associate learning in rat offspring perinatally exposed to dioxins. Arch Toxicol. 2014;88(3):789-98
Katarzyńska D, Hrabia A, Kowalik K, Sechman A. Comparison of the in vitro effects of TCDD, PCB 126 and PCB 153 on thyroid-restricted gene expression and thyroid hormone secretion by the chicken thyroid gland. Environ Toxicol Pharmacol. 2015;39(2):496-503
Knerr S, Schaefer J, Both S, Mally A, Dekant W, Schrenk D. 2,3,7,8-Tetrachlorodibenzo-p-dioxin induced cytochrome P450s alter the formation of reactive oxygen species in liver cells. Mol Nutr Food Res. 2006;50(4-5):378-84
Kohn MC, Sewall CH, Lucier GW, Portier CJ. A mechanistic model of effects of dioxin on thyroid hormones in the rat. Toxicol Appl Pharmacol. 1996;136(1):29-48
Kowalik K, Sechman A. In vitro effects of polychlorinated biphenyls and their hydroxylated metabolites on the synthesis and metabolism of iodothyronines in the chicken (Gallus domesticus) thyroid gland. Gen Comp Endocrinol. 2022;318:113989
Lee KH, Lee H, Yang CH, Ko JS, Park CH, Woo RS, Kim JY, Sun W, Kim JH, Ho WK, Lee SH. Bidirectional Signaling of Neuregulin-2 Mediates Formation of GABAergicSynapses and Maturation of Glutamatergic Synapses in Newborn Granule Cells of Postnatal Hippocampus. J Neurosci. 2015;35(50):16479-93
Moreno JC, Bikker H, Kempers MJ, van Trotsenburg AS, Baas F, de Vijlder JJ, et al. Inactivating mutations in the gene for thyroid oxidase 2 (THOX2) and congenital hypothyroidism. N Engl J Med. 2002;347(2):95–102
Murk AJ, Legler J, Denison MS, Giesy JP, van de Guchte C, Brouwer A. Chemical-activated luciferase gene expression (CALUX): a novel in vitro bioassay for Ah receptor active compounds in sediments and pore water. Fundam Appl Toxicol. 1996;33(1):149-60
National Toxicology Program. NTP technical report on the toxicology and carcinogenesis studies of 2,3,7,8-tetrachlorodibenzo-p-dioxin (TCDD) (CAS No. 1746-01-6) in female Harlan Sprague-Dawley rats (Gavage Studies). Natl Toxicol Program Tech Rep Ser. 2006;(521):4-232
National Toxicology Program. NTP toxicology and carcinogenesis studies of 3,3',4,4',5-pentachlorobiphenyl (PCB 126) (CAS No. 57465-28-8) in female Harlan Sprague-Dawley rats (Gavage Studies). Natl Toxicol Program Tech Rep Ser. 2006;(520):4-246
Nault R, Forgacs AL, Dere E, Zacharewski TR. Comparisons of differential gene expression elicited by TCDD, PCB126, βNF, or ICZ in mouse hepatoma Hepa1c1c7 cells and C57BL/6 mouse liver. Toxicol Lett. 2013;223(1):52-9
Nishimura N, Yonemoto J, Miyabara Y, Fujii-Kuriyama Y, Tohyama C. Altered thyroxin and retinoid metabolic response to 2,3,7,8-tetrachlorodibenzo-p-dioxin in aryl hydrocarbon receptor-null mice. Arch Toxicol. 2005;79(5):260-
Nishimura N, Yonemoto J, Miyabara Y, Sato M, Tohyama C. Rat thyroid hyperplasia induced by gestational and lactational exposure to 2,3,7,8-tetrachlorodibenzo-p-dioxin. Endocrinology. 2003;144(5):2075-83
Park JY, Shigenaga MK, Ames BN. Induction of cytochrome P4501A1 by 2,3,7,8-tetrachlorodibenzo-p-dioxin or indolo(3,2-b)carbazole is associated with oxidative DNA damage. Proc Natl Acad Sci U S A. 1996;93(6):2322-7
Petrulis JR, Bunce NJ. Competitive inhibition by inducer as a confounding factor in the use of the ethoxyresorufin-O-deethylase (EROD) assay. Toxicol Lett. 1999;105(3):251-60
Pocar P, Klonisch T, Brandsch C, Eder K, Fröhlich C, Hoang-Vu C, Hombach-Klonisch S. AhR-agonist-induced transcriptional changes of genes involved in thyroid function in primary porcine thyrocytes. Toxicol Sci. 2006;89(2):408-14
Poland A, Knutson JC. 2,3,7,8-tetrachlorodibenzo-p-dioxin and related halogenated aromatic hydrocarbons: examination of the mechanism of toxicity. Annu Rev Pharmacol Toxicol. 1982;22:517-54
Powers BE, Lin TM, Vanka A, Peterson RE, Juraska JM, Schantz SL. Tetrachlorodibenzo-p-dioxin exposure alters radial arm maze performance and hippocampal morphology in female AhR mice. Genes Brain Behav. 2005;4(1):51-9
Puntarulo S, Cederbaum AI. Production of reactive oxygen species by microsomes enriched in specific human cytochrome P450 enzymes. Free Radic Biol Med. 1998;24(7-8):1324-30
Rice DC. Effect of exposure to 3,3',4,4',5-pentachlorobiphenyl (PCB 126) throughout gestation and lactation on development and spatial delayed alternation performance in rats. Neurotoxicol Teratol. 1999;21(1):59-69
Schantz SL, Bowman RE. Learning in monkeys exposed perinatally to 2,3,7,8-tetrachlorodibenzo-p-dioxin (TCDD). Neurotoxicol Teratol. 1989;11(1):13-9
Seegal, R. F., and Schantz, S. L. (1994). Neurochemical and behavioral sequelae of exposure to dioxins and PCBs. In Dioxins and Health (A. Schecter, Ed.), pp. 409–447. Plenum Press, New York
Seo BW, Sparks AJ, Medora K, Amin S, Schantz SL. Learning and memory in rats gestationally and lactationally exposed to 2,3,7,8-tetrachlorodibenzo-p-dioxin (TCDD). Neurotoxicol Teratol. 199; 21(3):231-9
Shertzer HG, Nebert DW, Puga A, Ary M, Sonntag D, Dixon K, Robinson LJ, Cianciolo E, Dalton TP. Dioxin causes a sustained oxidative stress response in the mouse. Biochem Biophys Res Commun. 1998;253(1):44-8
Silbergeld EK, Gasiewicz TA. Dioxins and the Ah receptor. Am J Ind Med. 1989;16(4):455-74
Spilker C, Nullmeier S, Grochowska KM, Schumacher A, Butnaru I, Macharadze T, Gomes GM, Yuanxiang P, Bayraktar G, Rodenstein C, Geiseler C, Kolodziej A, Lopez-Rojas J, Montag D, Angenstein F, Bär J, D'Hanis W, Roskoden T, MikhaylovaM, Budinger E, Ohl FW, Stork O, Zenclussen AC, Karpova A, Schwegler H, Kreutz MR.A Jacob/Nsmf Gene Knockout Results in Hippocampal Dysplasia and Impared BDNF Signaling in Dendritogenesis. PLoS Genet. 2016;12(3):e1005907
Tritscher AM, Goldstein JA, Portier CJ, McCoy Z, Clark GC, Lucier GW. Dose-response relationships for chronic exposure to 2,3,7,8-tetrachlorodibenzo-p-dioxin in a rat tumor promotion model: quantification and immunolocalization of CYP1A1 and CYP1A2 in the liver. Cancer Res. 1992;52(12):3436-42
Vogel CFA, Van Winkle LS, Esser C, Haarmann-Stemmann T. The aryl hydrocarbon receptor as a target of environmental stressors - Implications for pollution mediated stress and inflammatory responses. Redox Biol. 2020;34:101530
Widholm JJ, Seo BW, Strupp BJ, Seegal RF, Schantz SL. Effects of perinatal exposure to 2,3,7,8-tetrachlorodibenzo-p-dioxin on spatial and visual reversal learning in rats. Neurotoxicol Teratol. 2003;25(4):459-71
Zhang HJ, Liu YN, Xian P, Ma J, Sun YW, Chen JS, Chen X, Tang NJ. Maternal exposure to TCDD during gestation advanced sensory-motor development, but induced impairments of spatial learning and memory in adult male rat offspring. Chemosphere. 2018; 212:678-686